MNXR179218: CDP-Diacylglycerol pyrophostatase (S. typhimurium)

Reaction: 50 CMP + Phosphatidate (S. typhimurium) = CDP diacylglycerol (S. typhimurium) + 50 H2O
Not balanced or not checked.
Compounds:
- CMP (MNXM1103302; chebi:60377), C9H12N3O8P, charge -2, SMILES NC1=NC(=O)N([C@@H]2O[C@H](COP(=O)([O-])[O-])[C@@H](O)[C@H]2O)C=C1
- Phosphatidate (S. typhimurium) (MNXM600097; seedM:cpd29721)
- CDP diacylglycerol (S. typhimurium) (MNXM497041; seedM:cpd29711)
- H2O (WATER; mnx:WATER), H2O, charge 0, SMILES [H]O[H]

The same reaction in each source database:
- ModelSEED rxn30462 (CDP-Diacylglycerol pyrophostatase (S. typhimurium); CDAPPA2_ST): H2O + 0.02 CDP diacylglycerol (S. typhimurium) = CMP + 2 H+ + 0.02 Phosphatidate (S. typhimurium)
